# DCAF13
Organism: Homo sapiens
Identifier: Q9NV06
Protein name: DDB1- and CUL4-associated factor 13

Regulation collected from pathway and interaction resources:
1. MYC (Myc proto-oncogene protein) activates DCAF13 [SPIKE; PMID 17093053]
2. FOXP3 (Forkhead box protein P3) regulates transcription of DCAF13 [HTRIdb; PMID 20554955]
3. HIF1A (Hypoxia-inducible factor 1-alpha) regulates transcription of DCAF13 [HTRIdb; PMID 19828020]

Intercellular roles and location: intracellular